Pathways to the generation of cytosolic and mitochondrial citrate and its utilization
The Mitochondrial Citrate Carrier SLC25A1/CIC and the Fundamental Role of Citrate in Cancer, Inflammation and Beyond. Rami Mosaoa, et al. Biomolecules. 2021 Feb;11(2):141. PMC7912299, F4

Pathways to the generation of cytosolic and mitochondrial citrate and its utilization. Glucose-derived citrate is obtained through the conversion of glucose to glucose-6-phosphate, which, with a series of enzymatic reactions, is then converted to pyruvate. Pyruvate is reduced to lactate via lactate dehydrogenase (LDH) or, alternatively, transported into mitochondria to produce Acetyl-Coenzyme A (Ac-CoA) via pyruvate dehydrogenase (PDH). Citrate synthase then catalyzes the condensation of acetyl-CoA with oxaloacetate to yield citrate that is exported in the cytosol by CIC. Lactate can also enter the mitochondria and be converted to pyruvate by a mitochondrial lactate dehydrogenase (mtLDH) regenerating citrate. Mitochondrial citrate and, to a lesser extent, lactate fuel the tricarboxylic acid (TCA) cycle and the electron transport chain (ETC). Citrate can also be uptaken from the extracellular space and transported to the cytosol via SLC13A5. In the cytosol, citrate provides Ac-CoA via ATP citrate lyase (ACLY) for protein acetylation and can enter the mevalonate pathway for cholesterol biosynthesis mediated by hydroxymethylglutaryl-CoA synthase (HMGCS) and hydroxy-3-methylglutaryl-CoA reductase (HMGCR) and the fatty acid synthetic pathway via acetyl-CoA carboxylase (ACC) and fatty acid synthase (FASN). Cytosolic Ac-CoA can be also generated by acetyl-CoA synthetase 2 (ACSS2) which converts acetate derived from deacetylation reactions to acetyl-CoA. Cytosolic citrate inhibits phosphofructokinase 1 (PFK1) and pyruvate kinase (PK), thus playing an active role in controlling glycolytic flux. An alternative source of mitochondrial or cytosolic citrate is supplied by reductive carboxylation of alpha-ketoglutarate to isocitrate, mediated in the cytosol by isocitrate dehydrogenase 1 (IDH1) and in the mitochondria by IDH2. Additional abbreviations: HK—hexokinase; G6PD—glucose-6-phosphate dehydrogenase; 6PGL—6-phosphogluconolactonase; 6PGD—6-phosphogluconate dehydrogenase; Rpi—ribose-5-phosphate isomerase; PGI—phosphoglucose isomerase; ME—malic enzyme; MDH—malate dehydrogenase; CS—citrate synthase; ACO2—aconitase 2; IDH—isocitrate dehydrogenase; α-KGDH—α-Ketoglutarate dehydrogenase; SCS—succinyl coenzyme A synthetase; SDH—succinate dehydrogenase; FH—fumarase; ACO1—aconitase 1; GHD—glutamate dehydrogenase; GLS—glutaminase.

Text mining of the figure suggests these Homo sapiens genes: HMGCR, ACLY, CIC, GLS, ACO2, FH, SLC13A5
